Mefloquine Drug Metabolism Action Pathway (PW144484)

Organism: Homo sapiens
Category: Drug Action

Compounds and other labels in the diagram:
Mefloquine